Reaction: 3-Disulfanyl-D-alanine + pyruvate + NH4(+) = L-cystine + H2O
Not balanced or not checked.
Compounds:
- 3-Disulfanyl-D-alanine (MNXM166163; sabiorkM:25246)
- pyruvate (MNXM23; chebi:15361), C3H3O3, charge -1, SMILES CC(=O)C(=O)[O-]
- NH4(+) (MNXM729302; chebi:28938), H4N, charge 1, SMILES [H][N+]([H])([H])[H]
- L-cystine (MNXM927; chebi:35491), C6H12N2O4S2, charge 0, SMILES [NH3+][C@@H](CSSC[C@H]([NH3+])C(=O)[O-])C(=O)[O-]
- H2O (WATER; mnx:WATER), H2O, charge 0, SMILES [H]O[H]

The same reaction in each source database:
- SABIO-RK: H2O + Meso-Cystine = Pyruvate + NH3 + 3-Disulfanyl-D-alanine

Names: dimethylpropiothetin dethiomethylase
EC numbers: 4.4.1.3 (dimethylpropiothetin dethiomethylase)
Source identifiers: SABIO-RK 10311
MetaNetX MNXR129605
